Signalling family: ApoB signalling
Organism: Mus musculus
Source: CellChatDB v2

Ligand -> receptor pairs (+ joins subunits):
Apob -> Apobr (cell-cell contact)
Apob -> Trem2+Tyrobp (cell-cell contact; PMID 27477016)

Ligand-side genes: Apob (Apolipoprotein B-100)
Receptor genes: Apobr (Apolipoprotein B receptor); Trem2 (Triggering receptor expressed on myeloid cells 2); Tyrobp (TYRO protein tyrosine kinase-binding protein)